A drug

Properties:
* Formula: C28H28F2N6O3
* Exact mass: 534.2191
* Mol weight: 534.56

Efficacy:
* Antimigraine, Calcitonin receptor-like receptor antagonist

Targets:
* CALCRL

Pathways of the targets:
* Neuroactive ligand-receptor interaction (hsa04080)

Metabolism:
* Enzyme: CYP3A4; CYP2C9

Class:
* Metabolizing enzyme substrate
* DG01642  CYP2C9 substrate
* DG01633  CYP3A/CYP3A4 substrate
* DG02913  CYP3A4 substrate

The drug described above: Rimegepant (USAN/INN)
KEGG drug D10662

Classification:
* Anatomical Therapeutic Chemical (ATC) classification > N NERVOUS SYSTEM > N02 ANALGESICS > N02C ANTIMIGRAINE PREPARATIONS > N02CD Calcitonin gene-related peptide (CGRP) antagonists > N02CD06 Rimegepant
* Drug groups > Metabolizing enzyme substrate > DG01642  CYP2C9 substrate > DG01845  Rimegepant
* Drug groups > Metabolizing enzyme substrate > DG01633  CYP3A/CYP3A4 substrate > DG02913  CYP3A4 substrate > DG01845  Rimegepant
* Target-based classification of drugs > G Protein-coupled receptors > Secretin receptor family > Calcitonin > CALCRL
* Drug metabolizing enzymes and transporters [br08309.html] > Drug metabolizing enzymes

Comment:
* Treatment of migraine
* ATC code: N02CD06
* Chemical structure group: DG01845
* Product (DG01845): D10663<JP/US>

Cross-references:
* CAS: 1289023-67-1
* PubChem: 254741623
